Paper: PMC2909375
Pathway figure: Catalytic cycle of O2 activation and CH4 hydroxylation in sMMO
